chorismate biosynthesis I (MetaCyc pathway)

12 reactions in ModelSEED biochemistry, ordered through shared intermediates.

1. NADPH + H+ => NADP + Shikimate
  unnamed reaction, rxn41056; EC 1.1.1.25
2. ATP + Shikimate <=> ADP + H+ + 3-phosphoshikimate
  ATP:shikimate 3-phosphotransferase, rxn01739; EC 2.7.1.71; dG'0 -7.7 +/- 0.7 kcal/mol (eQuilibrator)
3. Phosphoenolpyruvate + 3-phosphoshikimate <=> Phosphate + 5-O--1-Carboxyvinyl-3-phosphoshikimate
  Phosphoenolpyruvate:3-phosphoshikimate 5-O-(1-carboxyvinyl)-transferase, rxn02476; EC 2.5.1.19; dG'0 -3.2 +/- 0.6 kcal/mol (eQuilibrator)
4. 5-O--1-Carboxyvinyl-3-phosphoshikimate => Phosphate + Chorismate
  5-O-(1-Carboxyvinyl)-3-phosphoshikimate phosphate-lyase (chorismate-forming), rxn01255; EC 4.2.3.5
5. Phosphate => Phosphoenolpyruvate + 3-phosphoshikimate
  unnamed reaction, rxn44480; EC 2.5.1.19
6. H2O + Phosphoenolpyruvate + D-Erythrose4-phosphate => Phosphate + DAHP
  Phosphoenolpyruvate:D-erythrose-4-phosphate C-(1-carboxyvinyl)transferase (phosphate hydrolysing, 2-carboxy-2-oxoethyl-forming), rxn01332; EC 2.5.1.54, 4.1.2.15; dG'0 -17.0 +/- 0.6 kcal/mol (eQuilibrator)
7. DAHP => Phosphate + 5-Dehydroquinate
  2-Dehydro-3-deoxy-D-arabino-heptonate 7-phosphate phosphate-lyase (cyclyzing), rxn02212; EC 4.2.3.4
8. 5-Dehydroquinate <=> H2O + 3-Dehydroshikimate
  3-Dehydroquinate hydro-lyase, rxn02213; EC 4.2.1.10; dG'0 -1.3 +/- 0.5 kcal/mol (openTECR)
9. NADP + Shikimate <=> NADPH + H+ + 3-Dehydroshikimate
  Shikimate:NADP+ 3-oxidoreductase, rxn01740; EC 1.1.1.25, 1.1.1.282; dG'0 1.4 +/- 0.5 kcal/mol (openTECR)
10. NAD + Shikimate <=> NADH + H+ + 3-Dehydroshikimate
  shikimate:NAD+ 3-oxidoreductase, rxn04662; EC 1.1.1.-, 1.1.1.282; dG'0 3.6 +/- 0.4 kcal/mol (eQuilibrator)
11. Shikimate + NAD-P-OR-NOP <=> H+ + 3-Dehydroshikimate + NADH-P-OR-NOP
  YdiB, rxn24538; EC 1.1.1.282
12. Shikimate + NAD-P-OR-NOP <=> H+ + NADH-P-OR-NOP
  unnamed reaction, rxn44286; EC 1.1.1.282

Classes: L-phenylalanine Biosynthesis; Chorismate Biosynthesis; L-tryptophan Biosynthesis; L-tyrosine Biosynthesis; Aromatic Compound Biosynthesis; Proteinogenic Amino Acid Biosynthesis; Amino Acid Biosynthesis

Contained in: superpathway of L-phenylalanine biosynthesis; superpathway of L-tyrosine biosynthesis; superpathway of L-tryptophan biosynthesis; superpathway of aromatic amino acid biosynthesis; superpathway of chorismate metabolism

Contains: 3-dehydroquinate biosynthesis I; chorismate biosynthesis from 3-dehydroquinate